(2'S)-Deoxymyxol 2'-alpha-L-fucoside (cpd14667) in ModelSEED biochemistry

formula C46H66O6, charge 0, mass 714.0; SMILES CC1=C(/C=C/C(C)=C/C=C/C(C)=C/C=C/C=C(C)/C=C/C=C(C)/C=C/C=C(C)/C=C/[C@H](O[C@@H]2O[C@@H](C)[C@@H](O)[C@@H](O)[C@@H]2O)C(C)(C)O)C(C)(C)CCC1; InChIKey LQRQZOJVMFJJLX-LJSSMQLHSA-N

KEGG C15940

Formed in:
- gamma-Carotene => (2'S)-Deoxymyxol 2'-alpha-L-fucoside (rxn07386)
Consumed in:
- (2'S)-Deoxymyxol 2'-alpha-L-fucoside => (3R,2'S)-Myxol 2'-alpha-L-fucoside (rxn07387, EC 1.14.13.-)